A compound

[Properties]
  Formula: C8H8ClN2O2SR

[Reactions]
  (R)-2-Aza-beta-tyrosyl-[pcp] + FADH2 + Cl- + Oxygen + H+ <=> this compound + FAD + 2 H2O (R11393, EC 1.14.19.-)

[Pathways]
  Biosynthesis of enediyne antibiotics (map01059)
  Metabolic pathways (map01100)
  Biosynthesis of secondary metabolites (map01110)

[Modules]
  Kedarcidin 2-aza-3-chloro-beta-tyrosine moiety biosynthesis, azatyrosine => 2-aza-3-chloro-beta-tyrosyl-PCP (M00832)

This compound is (R)-2-Aza-3-chloro-beta-tyrosyl-[pcp].
KEGG compound C21328

[Comment]
  Generic compound in reaction hierarchy
  R = PCP (peptidyl-carrier protein)

[Cross-references]
  PubChem: 319902575
